ADARB2 (Homo sapiens): relations recorded in Comparative Toxicogenomics Database

ADARB2 is affected by 17beta-estradiol [PMID 28704378]; 4,4'-sulfonyldiphenol [PMID 31601247]; Aflatoxin B2 alpha [PMID 30157460]; Nor-9-carboxy-delta9-THC [PMID 30521419]; O-methyleugenol [PMID 32234424]; aflatoxin B1 [PMID 22100608, 30157460, 32234424]; benzo[a]pyrene [PMID 27901495, 30157460, 32234424]; benzo[e]pyrene [PMID 30157460]; bisphenol A [PMID 28704378, 29097150, 31601247, 33376534, 35598803]; bisphenol F [PMID 31601247]; coumarin [PMID 35688186]; dioxygen [PMID 26516004]; fulvestrant [PMID 31601247]; hydroquinone [PMID 28704378]; iron dichloride [PMID 35984750]; methapyrilene [PMID 30157460]; paracetamol [PMID 22230336]; ribonucleotide; sunitinib [PMID 31533062]; toluene [PMID 26717081]; valproic acid [PMID 29154799].